Target: PLET1
Organism: Homo sapiens
Identifier: Q6UQ28
Protein name: Placenta-expressed transcript 1 protein

Regulation collected from pathway and interaction resources:
1. AR (Androgen receptor) regulates transcription of PLET1 [HTRIdb; PMID 20610535]

Intercellular roles and location: cell surface, ecm, extracellular, plasma membrane